Type: synthetic organic

Targets:
κ receptor [Oprk1] (agonist, full agonist; pKi 8.0-8.7; rat; PMID 8240267, 8234341)
κ receptor [Oprk1] (agonist, full agonist; pIC50 8.6; mouse; PMID 8393575)
κ receptor [OPRK1] (agonist, full agonist, selective; pKi 9.5; human; PMID 9686407, 2986999)

Ligand: U69593